A human disease entry

Genes:
(CRS1) TWIST1 (twist family bHLH transcription factor 1)
(CRS2) MSX2 (msh homeobox 2)
(CRS3) TCF12 (transcription factor 12)
(CRS4) ERF (ETS2 repressor factor)
(CRS5) ALX4 (ALX homeobox 4)
(CRS6) ZIC1 (Zic family zinc finger 1)
(CRS7) SMAD6 (SMAD family member 6)

This disease is Craniosynostoses.
KEGG disease H02160
Category: Congenital malformation

Craniosynostosis (CRS) is the premature fusion of the cranial sutures and secondary distortion of skull shape.

Classification:
Human diseases in ICD-11 classification > 20 Developmental anomalies > Structural developmental anomalies primarily affecting one body system > Structural developmental anomalies of the skeleton > LB70  Structural developmental anomalies of cranium

Cross-references:
ICD-11: LB70.0
MeSH: D003398
OMIM: 123100 604757 615314 600775 615529 616602 617439

References:
Johnson D and Wilkie AO. Craniosynostosis. Eur J Hum Genet 19:369-76 (2011) doi:10.1038/ejhg.2010.235
Fitzpatrick DR. Filling in the gaps in cranial suture biology. Nat Genet 45:231-2 (2013) PMID:23438589 [CRS1, CRS3, CRS4]
Jabs EW et al. A mutation in the homeodomain of the human MSX2 gene in a family affected with autosomal dominant craniosynostosis. Cell 75:443-50 (1993) PMID:8106171 [CRS2]
Yagnik G et al. ALX4 gain-of-function mutations in nonsyndromic craniosynostosis. Hum Mutat 33:1626-9 (2012) PMID:22829454 [CRS5]
Twigg SR et al. Gain-of-Function Mutations in ZIC1 Are Associated with Coronal Craniosynostosis and Learning Disability. Am J Hum Genet 97:378-88 (2015) PMID:26340333 [CRS6]
Timberlake AT et al. Two locus inheritance of non-syndromic midline craniosynostosis via rare SMAD6 and common BMP2 alleles. Elife 5:e20125 (2016) PMID:27606499 [CRS7]
